Biosynthesis of pateamine in Kiritimatiellaeota bacterium

Organism: Kiritimatiellaeota bacterium (NCBI taxon 2599938)
Biosynthetic class: NRPS, Type I; PKS, Trans-AT type I
Locus: BK012115.1
Annotation: completeness complete, quality questionable, entry retired (Entry is spread over multiple contigs).

Compounds
- pateamine: C31H45N3O4S, 555.3131 Da; SMILES CC(/C=C/C(C)=C/[C@@H]1CC2=NC(=CS2)[C@@H](C)C[C@@H](N)CC(=O)O[C@@H](C)C/C(C)=C/C=C\C(=O)O1)=C\CN(C)C; bioactivity: cytotoxic; structure evidence: NMR; database ids pubchem:10053416, npatlas:NPA028636

Annotated genes
- pamC(BK012116.1:7870-30541): polyketide synthase. PamC
- pamD(BK012116.1:30569-50315): polyketide synthase. PamD
- pamE(BK012117.1:4797-5052): acyl carrier protein. PamE
- pamF(BK012117.1:5073-6324): ketosynthase. PamF
- pamG(BK012117.1:6379-7642): 3-hydroxy-3-methylglutaryl-CoA synthase-like protein. PamG
- pamH(BK012117.1:7638-8418): enoyl-CoA hydratase. PamH
- pamI(BK012117.1:8414-9164): enoyl-CoA hydratase. PamI
- pamK(BK012117.1:9236-12293): hypothetical protein. PamK
- pamL(BK012117.1:12319-13687): acyltransferase-enoyl reductase. PamL
- pamM(BK012117.1:16083-17031): acyltransferase. PamM

Assembly line
Module 0 on pamA (NRPS type1): adenylation selecting glycine [Sequence-based prediction] - methyltransferase
Module 1 on pamA (PKS trans at): ketosynthase - dehydratase - ketoreductase (stereochemistry B) - methyltransferase - ACP
Module 2 on pamA (PKS trans at): ketosynthase - dehydratase - ketoreductase (stereochemistry B) - ACP
Module 3 on pamA (PKS trans at): ketosynthase - dehydratase - ACP
Module 4 on pamB (PKS trans at): ketosynthase - dehydratase - ketoreductase (stereochemistry B) - ACP - ACP
Module 5 on pamB (PKS trans at): ketosynthase - ACP
Module 6 on pamC (NRPS type1): adenylation selecting serine [Sequence-based prediction]. inactive
Module 7 on pamC (NRPS type1): condensation (LCL) - adenylation selecting cysteine [Sequence-based prediction]
Module 8 on pamC (PKS trans at): ketosynthase - oxidase - ACP. non-elongating
Module 9 on pamC (PKS trans at): ketosynthase - dehydratase - ACP
Module 10 on pamC (PKS trans at): ketosynthase - enoylreductase - dehydratase - ACP
Module 11 on pamC (PKS trans at): ketosynthase - dehydratase - ACP
Module 12 on pamD (PKS trans at): ketosynthase - ketoreductase - ACP
Module 13 on pamD (PKS trans at): ketosynthase - dehydratase - ACP
Module 14 on pamD (PKS trans at): ketosynthase - dehydratase - ketoreductase - ACP
Module 15 on pamD (PKS trans at): ketosynthase - dehydratase - ACP. non-elongating
Module 16 on pamD (PKS trans at): ketosynthase - dehydratase - thioesterase - ACP

References: doi:10.1073/pnas.1919245117